Sdf4: innate immunity interactions
Curated in InnateDB. Organism: Mus musculus.

- Stat4 interacts with Sdf4 (transcriptional regulation; Sdf4 dna). chromatin immunoprecipitation array, CD4-positive helper T cell, PMID 19710469